A compound

Properties
- Formula: C9H8O4
- Exact mass: 180.0423
- Mol weight: 180.16

Reactions
- ATP + this compound + CoA <=> AMP + Diphosphate + Caffeoyl-CoA (R01943, EC 6.2.1.12)
- 4-Coumarate + Oxygen + this compound <=> this compound + H2O + Caffeoquinone (R02950, EC 1.14.18.1)
- Chlorogenate + H2O <=> this compound + Quinate (R02997, EC 3.1.1.42)
- this compound + Oxygen <=> 3-(2-Carboxyethenyl)-cis,cis-muconate (R03365, EC 1.13.11.22)
- S-Adenosyl-L-methionine + this compound <=> S-Adenosyl-L-homocysteine + Ferulate (R03366, EC 2.1.1.68)
- this compound <=> 3,4-Dihydroxystyrene + CO2 (R03367, EC 4.1.1.102)
- 4-Coumarate <=> this compound (R07826, EC 1.14.13.-)
- 5-O-Caffeoylshikimic acid + H2O <=> this compound + Shikimate (R10701, EC 3.1.1.-)
- Dihydrocaffeoyl-CoA + this compound <=> 3,4-Dihydroxyphenylpropanoate + Caffeoyl-CoA (R11206, EC 2.8.3.23)

Pathways
- Phenylpropanoid biosynthesis (map00940)
- Biosynthesis of various alkaloids (map00996)
- Biosynthesis of phenylpropanoids (map01061)
- Metabolic pathways (map01100)
- Biosynthesis of secondary metabolites (map01110)
- Degradation of aromatic compounds (map01220)

Classification
- Phytochemical compounds > Phenylpropanoids > Monolignols > Caffeate derivatives

Name of this compound: Caffeate
KEGG compound C01197
Also called: Caffeic acid; 3,4-Dihydroxy-trans-cinnamate; trans-Caffeate; (2E)-3-(3,4-Dihydroxyphenyl)prop-2-enoate

Comment
- Caffeate (generic)

Cross-references
- CAS: 501-16-6
- PubChem: 4422
- ChEBI: 16433
- KNApSAcK: C00000615
- PDB-CCD: DHC[PDBj]
- J-GLOBAL: J1.524E
